ARK2N: pathway-derived functional interactions
Reactome functional interaction network. Organism: Homo sapiens.

- ARK2N is acted on by [expression control] CTCF.